MNXR173552: R08125

Reaction: alpha-D-glucose 6-phosphate + D-lysine = N(6)-(6-phospho-D-fructosyl)-L-lysine + H2O
Mass and charge balanced.
Compounds:
- alpha-D-glucose 6-phosphate (MNXM1105855; chebi:58225), C6H11O9P, charge -2, SMILES O=P([O-])([O-])OC[C@H]1O[C@H](O)[C@H](O)[C@@H](O)[C@@H]1O
- D-lysine (MNXM1364269; chebi:32557), C6H15N2O2, charge 1, SMILES [NH3+]CCCC[C@@H]([NH3+])C(=O)[O-]
- N(6)-(6-phospho-D-fructosyl)-L-lysine (MNXM1924; chebi:61392), C12H24N2O10P, charge -1, SMILES [NH3+][C@@H](CCCC[NH2+]CC(=O)[C@@H](O)[C@H](O)[C@H](O)COP(=O)([O-])[O-])C(=O)[O-]
- H2O (WATER; mnx:WATER), H2O, charge 0, SMILES [H]O[H]
EC numbers: 3.5.-.-

The same reaction in each source database:
- ModelSEED rxn15722 (R08125): H2O + Fructoselysine 6-phosphate = D-Lysine + alpha-D-Glucose 6-phosphate
